Protein: Cap1 (cyclase associated actin cytoskeleton regulatory protein 1)
Species: Mus musculus
Database: PhosphoSitePlus regulatory sites
Protein type: Actin-binding; Cytoskeletal
UniProt: P40124

Modified sites with a known effect (3):
- S36 phosphorylation: CGYGDSPsKGAVPYV | domain CAP_N | function: molecular association, regulation | process: cytoskeletal reorganization; cell motility, inhibited | protein binding: Cofilin-1 (induced) | PMID 25315833
- S307 phosphorylation: SAPKPQTsPSPKPAT | function: molecular association, regulation; intracellular localization | process: cytoskeletal reorganization; cell motility, inhibited | protein binding: Cofilin-1 (disrupted); ACTA1 (induced) | PMID 25315833
- S309 phosphorylation: PKPQTSPsPKPATKK | function: molecular association, regulation; intracellular localization | process: cytoskeletal reorganization; cell motility, inhibited | protein binding: Cofilin-1 (disrupted); ACTA1 (induced) | PMID 25315833
